RHEA:26172: mycothiol synthase

Enzyme classification: EC 2.3.1.189, mycothiol synthase
Equation: 1D-myo-inositol 2-(L-cysteinylamino)-2-deoxy-alpha-D-glucopyranoside + acetyl-CoA = mycothiol + CoA + H(+)
Left side:
- 1D-myo-inositol 2-(L-cysteinylamino)-2-deoxy-alpha-D-glucopyranoside [1D-myo-inositol 2-(L-cysteiniumylamino)-2-deoxy-α-D-glucopyranoside]: CHEBI:58887; formula C15H29N2O11S, charge 1; SMILES [NH3+][C@@H](CS)C(=O)N[C@H]1[C@@H](O[C@@H]2[C@H](O)[C@H](O)[C@@H](O)[C@H](O)[C@H]2O)O[C@H](CO)[C@@H](O)[C@@H]1O
- acetyl-CoA [acetyl-CoA(4−)]: CHEBI:57288; formula C23H34N7O17P3S, charge -4; SMILES CC(=O)SCCNC(=O)CCNC(=O)[C@H](O)C(C)(C)COP(=O)([O-])OP(=O)([O-])OC[C@H]1O[C@@H](n2cnc3c(N)ncnc32)[C@H](O)[C@@H]1OP(=O)([O-])[O-]
Right side:
- mycothiol: CHEBI:16768; formula C17H30N2O12S, charge 0; SMILES CC(=O)N[C@@H](CS)C(=O)N[C@H]1[C@@H](O[C@@H]2[C@H](O)[C@H](O)[C@@H](O)[C@H](O)[C@H]2O)O[C@H](CO)[C@@H](O)[C@@H]1O
- CoA [coenzyme A(4−)]: CHEBI:57287; formula C21H32N7O16P3S, charge -4; SMILES CC(C)(COP(=O)([O-])OP(=O)([O-])OC[C@H]1O[C@@H](n2cnc3c(N)ncnc32)[C@H](O)[C@@H]1OP(=O)([O-])[O-])[C@@H](O)C(=O)NCCC(=O)NCCS
- H(+) [hydron]: CHEBI:15378; formula H, charge 1; SMILES [H+]
Reaction SMILES (left to right): [NH3+][C@@H](CS)C(=O)N[C@H]1[C@@H](O[C@@H]2[C@H](O)[C@H](O)[C@@H](O)[C@H](O)[C@H]2O)O[C@H](CO)[C@@H](O)[C@@H]1O.CC(=O)SCCNC(=O)CCNC(=O)[C@H](O)C(C)(C)COP(=O)([O-])OP(=O)([O-])OC[C@H]1O[C@@H](N2C=NC3=C2N=CN=C3N)[C@H](O)[C@@H]1OP(=O)([O-])[O-]>>CC(=O)N[C@@H](CS)C(=O)N[C@H]1[C@@H](O[C@@H]2[C@H](O)[C@H](O)[C@@H](O)[C@H](O)[C@H]2O)O[C@H](CO)[C@@H](O)[C@@H]1O.CC(C)(COP(=O)([O-])OP(=O)([O-])OC[C@H]1O[C@@H](N2C=NC3=C2N=CN=C3N)[C@H](O)[C@@H]1OP(=O)([O-])[O-])[C@@H](O)C(=O)NCCC(=O)NCCS.[H+]
Status: approved, chemically balanced.
Gene Ontology function: GO:0035447 mycothiol synthase activity
Cross-references: MetaCyc RXN1G-4

Enzymes curated in Swiss-Prot (81 proteins, 81 organisms):
- Mycobacterium tuberculosis (strain ATCC 25618 / H37Rv): mshD, Mycothiol acetyltransferase (P9WJM7; experimental; PMID:16326705)
- Acidimicrobium ferrooxidans (strain DSM 10331 / JCM 15462 / NBRC 103882 / ICP): mshD, Mycothiol acetyltransferase (C7M077; by sequence model)
- Acidothermus cellulolyticus (strain ATCC 43068 / DSM 8971 / 11B): mshD, Mycothiol acetyltransferase (A0LWI8; by sequence model)
- Actinosynnema mirum (strain ATCC 29888 / DSM 43827 / JCM 3225 / NBRC 14064 / NCIMB 13271 / NRRL B-12336 / IMRU 3971 / 101): mshD, Mycothiol acetyltransferase (C6WPR7; by sequence model)
- Amycolatopsis mediterranei (strain U-32): mshD, Mycothiol acetyltransferase (Q5EDG0; by sequence model)
- Arthrobacter sp. (strain FB24): mshD, Mycothiol acetyltransferase (A0JZC2; by sequence model)
- Beutenbergia cavernae (strain ATCC BAA-8 / DSM 12333 / CCUG 43141 / JCM 11478 / NBRC 16432 / NCIMB 13614 / HKI 0122): mshD, Mycothiol acetyltransferase (C5C246; by sequence model)
- Brachybacterium faecium (strain ATCC 43885 / DSM 4810 / JCM 11609 / LMG 19847 / NBRC 14762 / NCIMB 9860 / 6-10): mshD, Mycothiol acetyltransferase (C7MGB3; by sequence model)
- Catenulispora acidiphila (strain DSM 44928 / JCM 14897 / NBRC 102108 / NRRL B-24433 / ID139908): mshD, Mycothiol acetyltransferase (C7QKH8; by sequence model)
- Cellulomonas flavigena (strain ATCC 482 / DSM 20109 / BCRC 11376 / JCM 18109 / NBRC 3775 / NCIMB 8073 / NRS 134): mshD, Mycothiol acetyltransferase (D5UJR1; by sequence model)
- Clavibacter michiganensis subsp. michiganensis (strain NCPPB 382): mshD, Mycothiol acetyltransferase (A5CTZ8; by sequence model)
- Clavibacter sepedonicus (Clavibacter michiganensis subsp. sepedonicus): mshD, Mycothiol acetyltransferase (B0RAV5; by sequence model)
- Corynebacterium aurimucosum (strain ATCC 700975 / DSM 44827 / CIP 107346 / CN-1) (Corynebacterium nigricans): mshD, Mycothiol acetyltransferase (C3PIU4; by sequence model)
- Corynebacterium diphtheriae (strain ATCC 700971 / NCTC 13129 / Biotype gravis): mshD, Mycothiol acetyltransferase (Q6NFH9; by sequence model)
- Corynebacterium efficiens (strain DSM 44549 / YS-314 / AJ 12310 / JCM 11189 / NBRC 100395): mshD, Mycothiol acetyltransferase (Q8FMN5; by sequence model)
- Corynebacterium glutamicum (strain ATCC 13032 / DSM 20300 / JCM 1318 / BCRC 11384 / CCUG 27702 / LMG 3730 / NBRC 12168 / NCIMB 10025 / NRRL B-2784 / 534): mshD, Mycothiol acetyltransferase (Q8NMJ7; by sequence model)
- Corynebacterium glutamicum (strain R): mshD, Mycothiol acetyltransferase (A4QGX4; by sequence model)
- Corynebacterium jeikeium (strain K411): mshD, Mycothiol acetyltransferase (Q4JXC9; by sequence model)
- Corynebacterium kroppenstedtii (strain DSM 44385 / JCM 11950 / CIP 105744 / CCUG 35717): mshD, Mycothiol acetyltransferase (C4LH71; by sequence model)
- Corynebacterium urealyticum (strain ATCC 43042 / DSM 7109): mshD, Mycothiol acetyltransferase (B1VII5; by sequence model)
- Frankia alni (strain DSM 45986 / CECT 9034 / ACN14a): mshD, Mycothiol acetyltransferase (Q0RS64; by sequence model)
- Frankia casuarinae (strain DSM 45818 / CECT 9043 / HFP020203 / CcI3): mshD, Mycothiol acetyltransferase (Q2JFW4; by sequence model)
- Geodermatophilus obscurus (strain ATCC 25078 / DSM 43160 / JCM 3152 / CCUG 61914 / KCC A-0152 / KCTC 9177 / NBRC 13315 / NRRL B-3577 / G-20): mshD, Mycothiol acetyltransferase (D2S4P5; by sequence model)
- Gordonia bronchialis (strain ATCC 25592 / DSM 43247 / BCRC 13721 / JCM 3198 / KCTC 3076 / NBRC 16047 / NCTC 10667) (Rhodococcus bronchialis): mshD, Mycothiol acetyltransferase (D0L3V5; by sequence model)
- Jonesia denitrificans (strain ATCC 14870 / DSM 20603 / BCRC 15368 / CIP 55.134 / JCM 11481 / NBRC 15587 / NCTC 10816 / Prevot 55134) (Listeria denitrificans): mshD, Mycothiol acetyltransferase (C7R1N6; by sequence model)
- Kineococcus radiotolerans (strain ATCC BAA-149 / DSM 14245 / SRS30216): mshD, Mycothiol acetyltransferase (A6W6C7; by sequence model)
- Kocuria rhizophila (strain ATCC 9341 / DSM 348 / NBRC 103217 / DC2201): mshD, Mycothiol acetyltransferase (B2GI63; by sequence model)
- Kribbella flavida (strain DSM 17836 / JCM 10339 / NBRC 14399): mshD, Mycothiol acetyltransferase (D2Q187; by sequence model)
- Kytococcus sedentarius (strain ATCC 14392 / DSM 20547 / JCM 11482 / CCUG 33030 / NBRC 15357 / NCTC 11040 / CCM 314 / 541) (Micrococcus sedentarius): mshD, Mycothiol acetyltransferase (C7NK43; by sequence model)
- Micrococcus luteus (strain ATCC 4698 / DSM 20030 / JCM 1464 / CCM 169 / CCUG 5858 / IAM 1056 / NBRC 3333 / NCIMB 9278 / NCTC 2665 / VKM Ac-2230) (Micrococcus lysodeikticus): mshD, Mycothiol acetyltransferase (C5CC88; by sequence model)
- Mycobacterium avium (strain 104): mshD, Mycothiol acetyltransferase (A0QAU8; by sequence model)
- Mycobacterium bovis (strain ATCC BAA-935 / AF2122/97): mshD, Mycothiol acetyltransferase (Q7U173; by sequence model)
- Mycobacterium bovis (strain BCG / Pasteur 1173P2): mshD, Mycothiol acetyltransferase (A1KGV2; by sequence model)
- Mycobacterium bovis (strain BCG / Tokyo 172 / ATCC 35737 / TMC 1019): mshD, Mycothiol acetyltransferase (C1ALF4; by sequence model)
- Mycobacterium leprae (strain Br4923): mshD, Mycothiol acetyltransferase (B8ZSU0; by sequence model)
- Mycobacterium leprae (strain TN): mshD, Mycothiol acetyltransferase (Q9CBC9; by sequence model)
- Mycobacterium marinum (strain ATCC BAA-535 / M): mshD, Mycothiol acetyltransferase (B2HH13; by sequence model)
- Mycobacterium sp. (strain JLS): mshD, Mycothiol acetyltransferase (A3Q695; by sequence model)
- Mycobacterium sp. (strain KMS): mshD, Mycothiol acetyltransferase (A1ULU4; by sequence model)
- Mycobacterium sp. (strain MCS): mshD, Mycothiol acetyltransferase (Q1B3A6; by sequence model)
- Mycobacterium tuberculosis (strain ATCC 25177 / H37Ra): mshD, Mycothiol acetyltransferase (A5U0K8; by sequence model)
- Mycobacterium tuberculosis (strain CDC 1551 / Oshkosh): mshD, Mycothiol acetyltransferase (P9WJM6)
- Mycobacterium tuberculosis (strain F11): mshD, Mycothiol acetyltransferase (A5WKI8; by sequence model)
- Mycobacterium tuberculosis (strain KZN 1435 / MDR): mshD, Mycothiol acetyltransferase (C6DVC4; by sequence model)
- Mycobacterium ulcerans (strain Agy99): mshD, Mycothiol acetyltransferase (A0PLC7; by sequence model)
- Mycobacteroides abscessus (strain ATCC 19977 / DSM 44196 / CCUG 20993 / CIP 104536 / JCM 13569 / NCTC 13031 / TMC 1543 / L948) (Mycobacterium abscessus): mshD, Mycothiol acetyltransferase (B1MI19; by sequence model)
- Mycolicibacterium gilvum (strain PYR-GCK) (Mycobacterium gilvum (strain PYR-GCK)): mshD, Mycothiol acetyltransferase (A4T7H0; by sequence model)
- Mycolicibacterium paratuberculosis (strain ATCC BAA-968 / K-10) (Mycobacterium paratuberculosis): mshD, Mycothiol acetyltransferase (Q743D5; by sequence model)
- Mycolicibacterium smegmatis (strain ATCC 700084 / mc(2)155) (Mycobacterium smegmatis): mshD, Mycothiol acetyltransferase (A4ZHT6)
- Mycolicibacterium vanbaalenii (strain DSM 7251 / JCM 13017 / BCRC 16820 / KCTC 9966 / NRRL B-24157 / PYR-1) (Mycobacterium vanbaalenii): mshD, Mycothiol acetyltransferase (A1TFB7; by sequence model)
- Nakamurella multipartita (strain ATCC 700099 / DSM 44233 / CIP 104796 / JCM 9543 / NBRC 105858 / Y-104) (Microsphaera multipartita): mshD, Mycothiol acetyltransferase (C8XA55; by sequence model)
- Nocardia farcinica (strain IFM 10152): mshD, Mycothiol acetyltransferase (Q5Z297; by sequence model)
- Nocardioides sp. (strain ATCC BAA-499 / JS614): mshD, Mycothiol acetyltransferase (A1SPL0; by sequence model)
- Nocardiopsis dassonvillei (strain ATCC 23218 / DSM 43111 / CIP 107115 / JCM 7437 / KCTC 9190 / NBRC 14626 / NCTC 10488 / NRRL B-5397 / IMRU 509) (Actinomadura dassonvillei): mshD, Mycothiol acetyltransferase (D7AWZ7; by sequence model)
- Paenarthrobacter aurescens (strain TC1): mshD, Mycothiol acetyltransferase (A1R8Y2; by sequence model)
- Parafrankia sp. (strain EAN1pec): mshD, Mycothiol acetyltransferase (A8LDL3; by sequence model)
- Propionibacterium freudenreichii subsp. shermanii (strain ATCC 9614 / DSM 4902 / CIP 103027 / NCIMB 8099 / CIRM-BIA1): mshD, Mycothiol acetyltransferase (D7GG24; by sequence model)
- Pseudarthrobacter chlorophenolicus (strain ATCC 700700 / DSM 12829 / CIP 107037 / JCM 12360 / KCTC 9906 / NCIMB 13794 / A6) (Arthrobacter chlorophenolicus): mshD, Mycothiol acetyltransferase (B8HD44; by sequence model)
- Renibacterium salmoninarum (strain ATCC 33209 / DSM 20767 / JCM 11484 / NBRC 15589 / NCIMB 2235): mshD, Mycothiol acetyltransferase (A9WNI5; by sequence model)
- Rhodococcus erythropolis (strain PR4 / NBRC 100887): mshD, Mycothiol acetyltransferase (C0ZP17; by sequence model)
- Rhodococcus jostii (strain RHA1): mshD, Mycothiol acetyltransferase (Q0S740; by sequence model)
- Rhodococcus opacus (strain B4): mshD, Mycothiol acetyltransferase (C1ATC6; by sequence model)
- Rothia mucilaginosa (strain DY-18) (Stomatococcus mucilaginosus): mshD, Mycothiol acetyltransferase (D2NRH2; by sequence model)
- Saccharomonospora viridis (strain ATCC 15386 / DSM 43017 / JCM 3036 / CCUG 5913 / NBRC 12207 / NCIMB 9602 / P101) (Thermoactinomyces viridis): mshD, Mycothiol acetyltransferase (C7MRC4; by sequence model)
- Saccharopolyspora erythraea (strain ATCC 11635 / DSM 40517 / JCM 4748 / NBRC 13426 / NCIMB 8594 / NRRL 2338): mshD, Mycothiol acetyltransferase (A4FQD4; by sequence model)
- Salinispora arenicola (strain CNS-205): mshD, Mycothiol acetyltransferase (A8LYQ4; by sequence model)
- Salinispora tropica (strain ATCC BAA-916 / DSM 44818 / JCM 13857 / NBRC 105044 / CNB-440): mshD, Mycothiol acetyltransferase (A4X1M6; by sequence model)
- Sanguibacter keddieii (strain ATCC 51767 / DSM 10542 / NCFB 3025 / ST-74): mshD, Mycothiol acetyltransferase (D1BE23; by sequence model)
- Segniliparus rotundus (strain ATCC BAA-972 / CDC 1076 / CIP 108378 / DSM 44985 / JCM 13578): mshD, Mycothiol acetyltransferase (D6ZEJ5; by sequence model)
- Stackebrandtia nassauensis (strain DSM 44728 / CIP 108903 / NRRL B-16338 / NBRC 102104 / LLR-40K-21): mshD, Mycothiol acetyltransferase (D3Q4A8; by sequence model)
- Streptomyces avermitilis (strain ATCC 31267 / DSM 46492 / JCM 5070 / NBRC 14893 / NCIMB 12804 / NRRL 8165 / MA-4680): mshD, Mycothiol acetyltransferase (Q82G40; by sequence model)
- Streptomyces bingchenggensis (strain BCW-1): mshD, Mycothiol acetyltransferase (D7C376; by sequence model)
- Streptomyces coelicolor (strain ATCC BAA-471 / A3(2) / M145): mshD, Mycothiol acetyltransferase (Q9KZV0; by sequence model)
- Streptomyces griseus subsp. griseus (strain JCM 4626 / CBS 651.72 / NBRC 13350 / KCC S-0626 / ISP 5235): mshD, Mycothiol acetyltransferase (B1VS15; by sequence model)
- Streptomyces scabiei (strain 87.22): mshD, Mycothiol acetyltransferase (C9ZFL1; by sequence model)
- Streptosporangium roseum (strain ATCC 12428 / DSM 43021 / JCM 3005 / KCTC 9067 / NCIMB 10171 / NRRL 2505 / NI 9100): mshD, Mycothiol acetyltransferase (D2B7W7; by sequence model)
- Thermobifida fusca (strain YX): mshD, Mycothiol acetyltransferase (Q47LA0; by sequence model)
- Thermobispora bispora (strain ATCC 19993 / DSM 43833 / CBS 139.67 / JCM 10125 / KCTC 9307 / NBRC 14880 / R51): mshD, Mycothiol acetyltransferase (D6Y4C5; by sequence model)
- Thermomonospora curvata (strain ATCC 19995 / DSM 43183 / JCM 3096 / KCTC 9072 / NBRC 15933 / NCIMB 10081 / Henssen B9): mshD, Mycothiol acetyltransferase (D1A4F4; by sequence model)
- Tsukamurella paurometabola (strain ATCC 8368 / DSM 20162 / CCUG 35730 / CIP 100753 / JCM 10117 / KCTC 9821 / NBRC 16120 / NCIMB 702349 / NCTC 13040) (Corynebacterium paurometabolum): mshD, Mycothiol acetyltransferase (D5UXA4; by sequence model)
- Xylanimonas cellulosilytica (strain DSM 15894 / JCM 12276 / CECT 5975 / KCTC 9989 / LMG 20990 / NBRC 107835 / XIL07): mshD, Mycothiol acetyltransferase (D1BV84; by sequence model)

Literature: PMID:16326705, PMID:12930994, PMID:12375100
